A KEGG ortholog group

Functional classification
* KEGG Orthology (KO) > Brite Hierarchies > Protein families: signaling and cellular processes > Pattern recognition receptors
* KEGG Orthology (KO) > Brite Hierarchies > Protein families: signaling and cellular processes > CD molecules
* KEGG Orthology (KO) > Brite Hierarchies > Protein families: signaling and cellular processes > Lectins
* Pattern recognition receptors > Membrane-bound pattern recognition receptors > C-type lectin receptors
* CD molecules > Proteins
* Lectins > C-Type lectins > NK cell receptors

Name of this ortholog: C-type lectin domain family 12 member A
KEGG ortholog K17516
Symbol: CLEC12A, CD371

Genes in model organisms
* Homo sapiens (human): CLEC12A
* Mus musculus (house mouse): Clec12a
* Rattus norvegicus (rat): Clec12a

References
* Marshall AS et al. Identification and characterization of a novel human myeloid inhibitory C-type lectin-like receptor (MICL) that is predominantly expressed on granulocytes and monocytes. J Biol Chem 279:14792-802 (2004) doi:10.1074/jbc.M313127200
